The Centipede Spooky Toxin (Scoloptoxin-15) Family (TC 8.B.44)

Transporter Classification Database family. Class 8: Accessory Factors Involved in Transport; subclass 8.B: Ribosomally synthesized protein/peptide toxins/agonists that target channels and carriers.

The Centipede Spooky Toxin (Scoloptoxin-15) Family

The centipede Spooky toxin (Ssm or SsTx) is of 76 aas with a single N-terminal TMS. It inhibits KCNQ K+ channels (see for example TC subfamily 1.A.1.15). It blocks voltage-gated potassium channels (e.g., Kv7.4/KCNQ4 (IC50=2.5 uM), Kv7.1/KCNQ1 (IC50=2.8 uM), Kv7.2/KCNQ2 (IC50=2.7 uM) and Kv7.5/KCNQ5 (IC50=2.7 uM). It targets the pore domain; in particular negatively charged residues 'Asp-266' and 'Asp-288', of KCNQ4 and probably other KCNQ channel family members where these residues are conserved. In vivo, shows vasoconstrictive activity resulting in acute hypertension when injected intravenously in mice. It also induces coronary vasospasms ultimately leading to heart failure, and induces seizures when injected into the hippocampus of mice. It causes decreased respiratory rates while increasing respiratory amplitude, probably by triggering a contraction of the bronchial ring (Luo et al. 2018).

Venomous animals utilize venom glands to store andsecrete powerful toxins for intraspecific and/or interspecific antagonistic interactions, implying that tissue-specific resistance is essential for venom glands to anatomically separate toxins from other tissues. Wang et al. 2022 revealed the mechanism of tissue-specific resistance in centipedes (Scolopendra subspinipes mutilans), where the splice variant of the receptor repels its own toxin. Unlike the well-known resistance mechanism by mutation in a given exon, they found that the KCNQ1 channel is highly expressed in the venom gland as a unique splice variant in which the pore domain and TMS6, partially encoded by exon 6 (rather than 7 as found in other tissues), contain eleven mutated residues. Such a splice variant is sufficient to gain resistance to SsTx (a lethal toxin for giant prey capture) in the venom gland due to a partially buried binding site. Therefore, the tissue-specific KCNQ1 modification confers resistance to the toxins, establishing a safe zone in the venom-storing/secreting environment (Wang et al. 2022).